Organism: Homo sapiens
Category: Metabolite Pathway / Drug Action

Reactions and transport:
1. Plasminogen (PLG) => Plasminogen (PLG) (the change is not specified); catalysed by Tissue-type plasminogen activator (PLAT); EC 3.4.21.68; in Extracellular Space
2. Coagulation factor V (F5) => Coagulation factor V (F5) (the change is not specified); catalysed by Prothrombin (F2); EC 3.4.21.5; in Extracellular Space
3. Coagulation factor VIII (F8) => Coagulation factor VIII (F8) (the change is not specified); catalysed by Prothrombin (F2); EC 3.4.21.5; in Extracellular Space
4. Coagulation factor X (F10) => Coagulation factor X (F10) (the change is not specified); catalysed by Tenase complex (F8, F9), Tissue factor:Coagulation factor VIIa (F7, F3); EC 3.4.21.22; in Extracellular Space
5. Prothrombin (F2) => Prothrombin (F2) (the change is not specified); in Extracellular Space
6. Coagulation factor XI (F11) => Coagulation factor XI (F11) (the change is not specified); catalysed by Coagulation factor XII (F12); EC 3.4.21.38
7. Coagulation factor IX (F9) => Coagulation factor IX (F9) (the change is not specified); catalysed by Coagulation factor XI (F11); EC 3.4.21.27; in Extracellular Space
8. Precursors of Prothrombin and coagulation factors VII, IX, ad X (F2) => Prothrombin and coagulation factors VII, IX and X (F2); catalysed by Vitamin K-dependent gamma-carboxylase (GGCX); EC 4.1.1.90; in Extracellular Space
9. Transport: Prothrombin and coagulation factors VII, IX and X (F2) => Prothrombin and coagulation factors VII, IX and X (F2)
10. Fibrinogen (FGA, FGB, FGG) => Fibrin (loose) (FGA, FGB, FGG); catalysed by Prothrombin (F2); EC 3.4.21.5; in Extracellular Space
11. Fibrin (loose) (FGA, FGB, FGG) => Fibrin (mesh) (FGA, FGB, FGG); catalysed by Coagulation factor XIIIa (F13B, F13A1); EC 2.3.2.13; in Extracellular Space
12. Fibrin (mesh) (FGA, FGB, FGG) => Fibrin degradation products (FGA, FGB, FGG); catalysed by Plasminogen (PLG); EC 3.4.21.7; in Extracellular Space
13. Reduced Vitamin K (phylloquinone) => Vitamin K1 2,3-epoxide; catalysed by Vitamin K-dependent gamma-carboxylase (GGCX); EC 4.1.1.90
14. Vitamin K1 2,3-epoxide => Reduced Vitamin K (phylloquinone); catalysed by Vitamin K epoxide reductase complex subunit 1 (VKORC1); EC 1.1.4.1

Regulation:
Activation (+): Streptokinase activation of Plasminogen; Streptokinase [Extracellular Space]; Plasminogen (PLG) [Extracellular Space]
Activation (+): Collagen alpha-1(I) chain (COL1A1) [Extracellular Space]; Coagulation factor XII (F12) [Extracellular Space]; XII activated to XIIa by Collagen
Activation (+): Coagulation factor XII (F12) [Extracellular Space]; XII activated to XIIa by Plasma kallikrein; Plasma kallikrein (KLKB1) [Extracellular Space]
Activation (+): Coagulation factor XII (F12) [Extracellular Space]; Plasma prekallikrein activated to Plasma kallikrein by XIIa; Plasma kallikrein (KLKB1) [Extracellular Space]; Plasma kallikrein (KLKB1)
Activation (+): Coagulation factor XIII B chain (F13B); Coagulation factor XIIIa (F13B, F13A1); Coagulation factor XIII A chain (F13A1); Coagulation factor XIII A and B activate to Coagulation factor XIIIa
Activation (+): Tissue factor:Coagulation factor VIIa (F7, F3); Coagulation factor VII (F7); Tissue factor (F3); Activate Coagulatin factor VII to VIIa by binding to Tissue Factor

Linked pathways:
Activate Coagulatin factor VII to VIIa by binding to Tissue Factor; Streptokinase activation of Plasminogen; Coagulation factor XIII A and B activate to Coagulation factor XIIIa; XII activated to XIIa by Collagen; XII activated to XIIa by Plasma kallikrein; Plasma prekallikrein activated to Plasma kallikrein by XIIa

Proteins:
Streptokinase; Coagulation factor V (F5, P12259); Plasminogen (PLG, P00747); Coagulation factor X (F10, P00742); Vitamin K epoxide reductase complex subunit 1 (VKORC1, Q9BQB6); Fibrinogen gamma chain (FGG, P02679); Coagulation factor VII (F7, P08709); Coagulation factor VIII (F8, P00451); Coagulation factor IX (F9, P00740); Tissue factor (F3, P13726); Collagen alpha-1(I) chain (COL1A1, P02452); Coagulation factor XII (F12, P00748); Coagulation factor XIII A chain (F13A1, P00488); Precursors of Prothrombin and coagulation factors VII, IX, ad X (F2, P00734); Prothrombin and coagulation factors VII, IX and X (F2, P00734); Coagulation factor XI (F11, P03951); Prothrombin (F2, P00734); Plasma kallikrein (KLKB1, P03952); Tissue-type plasminogen activator (PLAT, P00750); Coagulation factor XIII B chain (F13B, P05160); Fibrinogen alpha chain (FGA, P02671); Fibrinogen beta chain (FGB, P02675); Vitamin K-dependent gamma-carboxylase (GGCX, P38435)

Metabolites:
Reduced Vitamin K (phylloquinone); Vitamin K1 2,3-epoxide

Summary:
Streptokinase, or SK, is an enzyme and also a thrombolytic medication. We are focusing on the medication in this pathway, which is used to dissolve clots in patients experiencing heart attacks, or arterial/pulmonary embolisms. Streptokinase works through enabling cleavage of the Arg/Val bond in plasminogen, so that plasmin is formed which breaks down fibrin matrix in the thrombus which in turn creates thrombolytic action. Streptokinase activates plasminogen. Then zooming in even further to the endoplasmic reticulum within the liver, vitamin K1 2,3-epoxide uses vitamin K epoxide reductase complex subunit 1 to become reduced vitamin K (phylloquinone), and then back to vitamin K1 2,3-epoxide continually through vitamin K-dependent gamma-carboxylase. This enzyme also catalyzes precursors of prothrombin and coagulation factors VII, IX and X to prothrombin, and coagulation factors VII, IX and X. From there, these precursors and factors leave the liver cell and enter into the blood capillary bed. Once there, prothrombin is catalyzed into the protein complex prothrombinase complex which is made up of coagulation factor Xa/coagulation factor Va (platelet factor 3). These factors are joined by coagulation factor V. Through the two factors coagulation factor Xa and coagulation factor Va, thrombin is produced, which then uses fibrinogen alpha, beta, and gamma chains to create fibrin (loose). This is then turned into coagulation factor XIIIa, which is activated through coagulation factor XIII A and B chains. From here, fibrin (mesh) is produced which interacts with endothelial cells to cause coagulation. Plasmin is then created from fibrin (mesh), then joined by tissue-type plasminogen activator through plasminogen, which is activated by streptokinase and creates fibrin degradation products. These are enzymes that stay in your blood after your body has dissolved a blood clot. Coming back to the factors transported from the liver, coagulation factor X is catalyzed into a group of enzymes called the tenase complex: coagulation factor IX and coagulation factor VIIIa (platelet factor 3). This protein complex is also contributed to by coagulation factor VIII, which through prothrombin is catalyzed into coagulation factor VIIIa. From there, this protein complex is catalyzed into prothrombinase complex, the group of proteins mentioned above, contributing to the above process ending in fibrin degradation products. Another enzyme transported from the liver is coagulation factor IX which becomes coagulation factor IXa, part of the tense complex, through coagulation factor XIa. Coagulation factor XIa is produced through coagulation factor XIIa which converts coagulation XI to become coagulation factor XIa. Coagulation factor XIIa is introduced through chain of activation starting in the endothelial cell with collagen alpha-1 (I) chain, which paired with coagulation factor XII activates coagulation factor XIIa. It is also activated through plasma prekallikrein and coagulation factor XIIa which activate plasma kallikrein, which then pairs with coagulation factor XII simultaneously with the previous collagen chain pairing to activate coagulation XIIa. Lastly, the previously transported coagulation factor VII and tissue factor coming from a vascular injury work together to activate tissue factor: coagulation factor VIIa. This enzyme helps coagulation factor X catalyze into coagulation factor Xa, to contribute to the prothrombinase complex and complete the pathway.

References:
PMID 18520712, PMID 12173205, PMID 2318848, PMID 3030813, PMID 14574404

Pathway: Streptokinase Action Pathway (SMP0000282, PW000304)